3-phosphoadenylylsulfate (cpd00044) in ModelSEED biochemistry

formula C10H11N5O13P2S, charge -4, mass 504.0; SMILES Nc1ncnc2c1ncn2[C@@H]1O[C@H](COP(=O)([O-])OS(=O)(=O)[O-])[C@@H](OP(=O)([O-])[O-])[C@H]1O; InChIKey GACDQMDRPRGCTN-KQYNXXCUSA-J

Synonyms: 3'-O-phosphonato-5'-O-[(sulfonatooxy)phosphinato]adenosine; 3'-Phospho-5'-adenylyl sulfate; 3'-Phosphoadenosine 5'-phosphosulfate; 3'-Phosphoadenylyl sulfate; 3'-phospho-5'-adenylyl sulfate; 3'-phosphoadenosine-5'-phosphosulfate; 3'-phosphoadenylyl sulfate; 3'-phosphoadenylyl-sulfate

KEGG C00053; MetaCyc PAPS; ChEBI 58339; BiGG paps

Formed in:
- ATP + APS <=> ADP + 3-phosphoadenylylsulfate + H+ (rxn00361, EC 2.7.1.25)
- Adenosine 3-5-bisphosphate + H+ + Benzenamine sulfate => 3-phosphoadenylylsulfate + Aniline (rxn01357, EC 2.8.2.3)
- Adenosine 3-5-bisphosphate + 2 H+ + Quercetin 3-sulfate => 3-phosphoadenylylsulfate + Quercetin (rxn01558, EC 2.8.2.25)
- Adenosine 3-5-bisphosphate + L-Cysteate => 3-phosphoadenylylsulfate + H+ + Dehydroalanine (rxn01759)
- Adenosine 3-5-bisphosphate + Quercetin 3,3'-bissulfate => 3-phosphoadenylylsulfate + Quercetin 3-sulfate (rxn01907, EC 2.8.2.26)
- Adenosine 3-5-bisphosphate + H+ + Quercetin 3,4'-bissulfate => 3-phosphoadenylylsulfate + Quercetin 3-sulfate (rxn01908, EC 2.8.2.27)
- Adenosine 3-5-bisphosphate + H+ + Luciferyl sulfate => 3-phosphoadenylylsulfate + Renilla luciferin (rxn02249, EC 2.8.2.10)
- Adenosine 3-5-bisphosphate + H+ + Psychosine sulfate => 3-phosphoadenylylsulfate + Psychosine (rxn02628, EC 2.8.2.13)
- Adenosine 3-5-bisphosphate + H+ + Taurolithocholate sulfate => 3-phosphoadenylylsulfate + Taurolithocholate (rxn02801, EC 2.8.2.14)
- Adenosine 3-5-bisphosphate + H+ + L-Tyrosine methyl ester 4-sulfate => 3-phosphoadenylylsulfate + L-Tyrosine methyl ester (rxn02941, EC 2.8.2.9)
- Adenosine 3-5-bisphosphate + H+ + UDP-N-acetyl-D-galactosamine 4,6-bissulfate => 3-phosphoadenylylsulfate + UDP-N-acetyl-D-galactosamine 4-sulfate (rxn03088, EC 2.8.2.7)
- Adenosine 3-5-bisphosphate + H+ + Sulfoglycolithocholate => 3-phosphoadenylylsulfate + Glycolithocholate (rxn05042, EC 2.8.2.14)
- Adenosine 3-5-bisphosphate => 3-phosphoadenylylsulfate (rxn06411, EC 2.8.2.21)
- Adenosine 3-5-bisphosphate + H+ + Sinalbin => 3-phosphoadenylylsulfate + p-Hydroxybenzyldesulphoglucosinolate (rxn14025, EC 2.8.2.-)
- Adenosine 3-5-bisphosphate + H+ + Sulfite + Ox-Thioredoxin <=> 3-phosphoadenylylsulfate + Red-Thioredoxin (rxn17275, EC 1.8.4.8)
- Adenosine 3-5-bisphosphate + H+ + 3' methylquercetin 3-sulphate => 3-phosphoadenylylsulfate + Isorhamnetin (rxn20880)
- Adenosine 3-5-bisphosphate + H+ + L-tyrosine, O-(3,5-diiodo-4-(sulfooxy)phenyl)-3,5-diiodo- => 3-phosphoadenylylsulfate + 3,3',5,5'-tetraiodo-L-thyronine (rxn20973, EC 2.8.2.1)
- Adenosine 3-5-bisphosphate + H+ + (2S)-2-amino-3-{3,5-diiodo-4-[3-iodo-4-(sulfooxy)phenoxy]phenyl}propanoic acid => 3-phosphoadenylylsulfate + T3 (rxn20974, EC 2.8.2.1)
- Adenosine 3-5-bisphosphate + H+ + 1H-indol-5-ol, 3-(2-aminoethyl)-, hydrogen sulfate (ester) => 3-phosphoadenylylsulfate + Serotonin (rxn21113, EC 2.8.2.1)
- Adenosine 3-5-bisphosphate + H+ + 6-hydroxymelatonin sulfate ester => 3-phosphoadenylylsulfate + 6-Hydroxymelatonin (rxn21359, EC 2.8.2.1)
- Adenosine 3-5-bisphosphate + H+ + N-acetyl-5-hydroxytryptamine sulfate => 3-phosphoadenylylsulfate + N-Acetylserotonin (rxn21360, EC 2.8.2.1)
- Adenosine 3-5-bisphosphate + H+ + Dopamine 3-O-sulfate => 3-phosphoadenylylsulfate + Dopamine (rxn27002, EC 2.8.2.1)
- Sulfite + Ox-Thioredoxin + PAP <=> 3-phosphoadenylylsulfate + 3 H+ + Red-Thioredoxin (rxn27490, EC 1.8.4.8)
- Adenosine 3-5-bisphosphate + indol-3-ylacetothiohydroxamate-O-sulfonate => 3-phosphoadenylylsulfate + Indolylmethyl-desulfoglucosinolate (rxn32348, EC 2.8.2.-)
- 3-phosphoadenylylsulfate [inside] <=> 3-phosphoadenylylsulfate [outside] (rxn32662)
- 2 ATP + Sulfate <=> ADP + PPi + 3-phosphoadenylylsulfate (rxn34004, EC 2.7.1.25, 2.7.7.4)
- AMP + Sulfite + Oxidized glutathione => 2 GSH + 3-phosphoadenylylsulfate (rxn34005, EC 1.8.4.9)
- 3-phosphoadenylylsulfate [outside] + Adenosine 3-5-bisphosphate [inside] <=> 3-phosphoadenylylsulfate [inside] + Adenosine 3-5-bisphosphate [outside] (rxn34395)
- Adenosine 3-5-bisphosphate + H+ + Glycochenodeoxycholate 7-sulfate => 3-phosphoadenylylsulfate + Chenodeoxyglycocholate (rxn39804, EC 2.8.2.34)
- Adenosine 3-5-bisphosphate + A47934 => 3-phosphoadenylylsulfate + Desulfo-A47934 (rxn40401, EC 2.8.2.36)
- Adenosine 3-5-bisphosphate + H+ + OA-6129 C => 3-phosphoadenylylsulfate + OA-6129 B1 (rxn40481)
- Adenosine 3-5-bisphosphate + H+ + (S)-equol 4'-sulfate => 3-phosphoadenylylsulfate + Equol (rxn41500, EC 2.8.2.1)
- Adenosine 3-5-bisphosphate + A47934 => 3-phosphoadenylylsulfate + desulfo-A47934 (rxn43143, EC 2.8.2.36)
- Adenosine 3-5-bisphosphate + H+ + sinalbin => 3-phosphoadenylylsulfate + p-Hydroxybenzyldesulphoglucosinolate (rxn46696)
- Adenosine 3-5-bisphosphate + H+ + thyroxine sulfate => 3-phosphoadenylylsulfate + T4 (rxn49771)
- Adenosine 3-5-bisphosphate + A47934 => 3-phosphoadenylylsulfate + desulfo-A47934 (rxn51128)
- Adenosine 3-5-bisphosphate + H+ + 2-hydroxy-17beta-estradiol 3-sulfate => 3-phosphoadenylylsulfate + 2-OH-Estradiol (rxn53068)
- Adenosine 3-5-bisphosphate + H+ + bisphenyl A sulfate => 3-phosphoadenylylsulfate + Bisphenol A (rxn56117)
- Adenosine 3-5-bisphosphate + H+ + glycocholate 7-sulfate => 3-phosphoadenylylsulfate + Glycocholate (rxn56344)
- Adenosine 3-5-bisphosphate + H+ + taurocholate 7-sulfate => 3-phosphoadenylylsulfate + Taurocholate (rxn56345)
- Adenosine 3-5-bisphosphate + H+ + taurochenodeoxycholate 7-sulfate => 3-phosphoadenylylsulfate + Taurochenodeoxycholate (rxn56347)
- Adenosine 3-5-bisphosphate + H+ + tauro-alpha-muricholate 7-sulfate => 3-phosphoadenylylsulfate + tauro-alpha-muricholate (rxn56350)
- Adenosine 3-5-bisphosphate + H+ + Dopamine 4-O-sulfate => 3-phosphoadenylylsulfate + Dopamine (rxn56418)
- Adenosine 3-5-bisphosphate + H+ + 3,3',5'-triiodo-L-thyronine sulfate => 3-phosphoadenylylsulfate + 3,3',5'-Triiodo-L-thyronine (rxn56419)
- Adenosine 3-5-bisphosphate + H+ + 3,3'-diiodo-L-thyronine sulfate => 3-phosphoadenylylsulfate + 2-amino-3-[4-(4-hydroxy-3-iodophenoxy)-3-iodophenyl]propanoic acid (rxn56420)
- Adenosine 3-5-bisphosphate + H+ + 17beta-estradiol 17-O-(3-sulfo-beta-D-glucuronate) => 3-phosphoadenylylsulfate + Glucuronosylestradiol (rxn56571)
- Adenosine 3-5-bisphosphate + H+ + 16alpha,17beta-estriol 16-O-(3-sulfo-beta-D-glucuronate) => 3-phosphoadenylylsulfate + 16-Glucuronide-estriol (rxn56573)
- Adenosine 3-5-bisphosphate + H+ + 16alpha,17beta-estriol 17-O-(3-sulfo-beta-D-glucuronate) => 3-phosphoadenylylsulfate + 16alpha,17beta-Estriol 17-(beta-D-glucuronide) (rxn56580)
- Adenosine 3-5-bisphosphate + H+ + 7-deoxycylindrospermopsin => 3-phosphoadenylylsulfate + desulfo-7-deoxycylindrospermopsin (rxn60640)
Consumed in:
- H2O + 3-phosphoadenylylsulfate => Adenosine 3-5-bisphosphate + Sulfate + 2 H+ (rxn00359, EC 3.6.1.9, 3.6.2.2)
- H2O + 3-phosphoadenylylsulfate => Phosphate + APS (rxn00360, EC 3.1.3.7)
- 3-phosphoadenylylsulfate + Estradiol <=> Adenosine 3-5-bisphosphate + H+ + Estradiol-17beta 3-sulfate (rxn00385, EC 2.8.2.15)
- 3-phosphoadenylylsulfate + 2-Methoxyestrone <=> Adenosine 3-5-bisphosphate + H+ + 2-Methoxyestrone 3-sulfate (rxn00386, EC 2.8.2.15)
- 3-phosphoadenylylsulfate + 2-Methoxyestradiol-17beta <=> Adenosine 3-5-bisphosphate + H+ + 2-Methoxyestradiol-17beta 3-sulfate (rxn00387, EC 2.8.2.15)
- 3-phosphoadenylylsulfate + Choline <=> Adenosine 3-5-bisphosphate + H+ + Choline sulfate (rxn00755, EC 2.8.2.6)
- 3-phosphoadenylylsulfate + Estrone <=> Adenosine 3-5-bisphosphate + H+ + Estrone 3-sulfate (rxn01690, EC 2.8.2.15, 2.8.2.4)
- 3-phosphoadenylylsulfate + Cortisol <=> Adenosine 3-5-bisphosphate + H+ + Cortisol 21-sulfate (rxn02037, EC 2.8.2.18)
- 3-phosphoadenylylsulfate + Desulfoglucotropeolin <=> Adenosine 3-5-bisphosphate + H+ + Glucotropeolin (rxn02300, EC 2.8.2.24)
- 3-phosphoadenylylsulfate + Quercetin 3,3'-bissulfate => Adenosine 3-5-bisphosphate + 2 H+ + Quercetin 3,3',7-trissulfate (rxn02354, EC 2.8.2.28)
- 3-phosphoadenylylsulfate + DHA <=> Adenosine 3-5-bisphosphate + H+ + Dehydroepiandrosterone sulfate (rxn02445, EC 2.8.2.2)
- 3-phosphoadenylylsulfate + Phenolic steroid <=> Adenosine 3-5-bisphosphate + H+ + Steroid O-sulfate (rxn02773, EC 2.8.2.15)
- 3-phosphoadenylylsulfate + Quercetin 3,4'-bissulfate => Adenosine 3-5-bisphosphate + H+ + Quercetin 3,4',7-trissulfate (rxn04624, EC 2.8.2.28)
- 3-phosphoadenylylsulfate + Glycochenodeoxycholate <=> Adenosine 3-5-bisphosphate + H+ + Glycochenodeoxycholate 7-sulfate (rxn05043, EC 2.8.2.34)
- 3-phosphoadenylylsulfate + trdrd <=> Adenosine 3-5-bisphosphate + H+ + Sulfite + trdox (rxn05239, EC 1.8.4.8)
- 3-phosphoadenylylsulfate + Alcohol <=> Adenosine 3-5-bisphosphate + H+ + Alkyl sulfate (rxn05877, EC 2.8.2.2)
- 3-phosphoadenylylsulfate + H+ + AH2 <=> ADP + Sulfite + A (rxn05888)
- 3-phosphoadenylylsulfate + Thiol <=> Adenosine 3-5-bisphosphate + H+ + S-Alkyl thiosulfate (rxn05944, EC 2.8.2.16)
- 3-phosphoadenylylsulfate + Phenol <=> Adenosine 3-5-bisphosphate + H+ + Arylsulfate (rxn05946, EC 2.8.2.1)
- 3-phosphoadenylylsulfate + Heparamine <=> Adenosine 3-5-bisphosphate + Heparin (rxn06101, EC 2.8.2.8)
- 3-phosphoadenylylsulfate + Chondroitin <=> Adenosine 3-5-bisphosphate + H+ + Chondroitin 4-sulfate (rxn06114, EC 2.8.2.5)
- 3-phosphoadenylylsulfate + Chondroitin <=> Adenosine 3-5-bisphosphate + H+ + Chondroitin 6-sulfate (rxn06115, EC 2.8.2.17, 2.8.2.33)
- 3-phosphoadenylylsulfate + Protein tyrosine <=> Adenosine 3-5-bisphosphate + H+ + Protein tyrosine-O-sulfate (rxn06183, EC 2.8.2.20)
- 3-phosphoadenylylsulfate + Amine <=> Adenosine 3-5-bisphosphate + H+ + Sulfamate (rxn06249, EC 2.8.2.3)
- 3-phosphoadenylylsulfate + Cerebroside <=> Adenosine 3-5-bisphosphate + H+ + Sulfatide (rxn06558, EC 2.8.2.11)
- 3-phosphoadenylylsulfate + Heparin-glucosamine <=> Adenosine 3-5-bisphosphate + Heparin-glucosamine 3-O-sulfate (rxn06572, EC 2.8.2.23)
- 3-phosphoadenylylsulfate + alpha-D-Glucosyl-1,6-alpha-D-glucosyl-1,6-alpha-D-glucosyl-1,3-1-O- alkyl-2-O-acylglycerol <=> Adenosine 3-5-bisphosphate + H+ + 6-Sulfo-alpha-D-glucosyl-1,6-alpha-D-glucosyl-1,6-alpha-D-glucosyl- 1,3-1-O-alkyl-2-O-acylglycerol (rxn06753, EC 2.8.2.19)
- 3-phosphoadenylylsulfate + Digalactosylceramide <=> Adenosine 3-5-bisphosphate + H+ + Digalactosylceramidesulfate (rxn06854, EC 2.8.2.11)
- 3-phosphoadenylylsulfate + Heparan sulfate alpha-D-glucosaminide <=> Adenosine 3-5-bisphosphate + H+ + [Heparan sulfate]-glucosamine 3-sulfate (rxn06975, EC 2.8.2.23, 2.8.2.29)
- 3-phosphoadenylylsulfate + 2 H+ + Dermatan <=> Adenosine 3-5-bisphosphate + Dermatan 6'-sulfate (rxn07228, EC 2.8.2.33)
- 3-phosphoadenylylsulfate + Petromyzonol <=> Adenosine 3-5-bisphosphate + H+ + Petromyzonol 24-sulfate (rxn07604, EC 2.8.2.31)
- 3-phosphoadenylylsulfate + Scymnol <=> Adenosine 3-5-bisphosphate + H+ + 5beta-Scymnol sulfate (rxn07605, EC 2.8.2.32)
- 3-phosphoadenylylsulfate + glutaredoxin (reduced) <=> Adenosine 3-5-bisphosphate + H+ + Sulfite + glutaredoxin (oxidized) (rxn09069, EC 1.8.4.8)
- 3-phosphoadenylylsulfate + TRHL <=> Adenosine 3-5-bisphosphate + H+ + trehalose 2 sulfate (rxn10671)
- H2O + 3-phosphoadenylylsulfate + trdrd <=> Sulfite + trdox + adenosine-3,5-biphosphate (rxn11037)
- 3-phosphoadenylylsulfate + Indolylmethyl-desulfoglucosinolate <=> Adenosine 3-5-bisphosphate + H+ + Glucobrassicin (rxn11704, EC 2.8.2.-)
- 3-phosphoadenylylsulfate + thioredoxin-dithiol <=> Adenosine 3-5-bisphosphate + Sulfite + trdox (rxn13027)
- 3-phosphoadenylylsulfate + Cholesterol <=> Adenosine 3-5-bisphosphate + H+ + Cholesterol sulfate (rxn14026, EC 2.8.2.14, 2.8.2.2)
- 3-phosphoadenylylsulfate + [Heparan sulfate]-glucosamine <=> Adenosine 3-5-bisphosphate + 2 H+ + [Heparan sulfate]-N-sulfoglucosamine (rxn14032, EC 2.8.2.8)
- 3-phosphoadenylylsulfate + 3-Methylthiopropyl-desulfoglucosinolate <=> Adenosine 3-5-bisphosphate + H+ + Glucoiberverin (rxn14133, EC 2.8.2.-)
- 3-phosphoadenylylsulfate + Pregnenolone <=> Adenosine 3-5-bisphosphate + H+ + Pregnenolone sulfate (rxn14214, EC 2.8.2.14, 2.8.2.2)
- 3-phosphoadenylylsulfate + Desulfoglucosinolate <=> Adenosine 3-5-bisphosphate + H+ + Glucosinolate (rxn14281, EC 2.8.2.-)
- 3-phosphoadenylylsulfate + 4-Methylthiobutyl-desulfoglucosinolate <=> Adenosine 3-5-bisphosphate + H+ + Glucoerucin (rxn14362, EC 2.8.2.-)
- 3-phosphoadenylylsulfate + 7-Hydroxymethyl-12-methylbenz[a]anthracene <=> Adenosine 3-5-bisphosphate + H+ + 7-Hydroxymethyl-12-methylbenz[a]anthracene sulfate (rxn16281, EC 2.8.2.14)
- 3-phosphoadenylylsulfate + ALPHA-D-GLUCOSYL-ETCETERA-ACYLGLYCEROL <=> Adenosine 3-5-bisphosphate + H+ + 6-SULFO-ALPHA-ETCETERA-ACYLGLYCEROL (rxn17733, EC 2.8.2.19)
- 3-phosphoadenylylsulfate + Heparan-sulfate-D-GlcNS <=> Adenosine 3-5-bisphosphate + H+ + Heparan-sulfate-3-N-disulfate (rxn17734, EC 2.8.2.23, 2.8.2.29)
- 3-phosphoadenylylsulfate + HEPARIN-GLUCOSAMINE <=> Adenosine 3-5-bisphosphate + H+ + HEPARIN-GLUCOSAMINE-3-O-SULFATE (rxn17736, EC 2.8.2.30)
- 3-phosphoadenylylsulfate + Alcohols <=> Adenosine 3-5-bisphosphate + H+ + Organo-Sulfates (rxn19109, EC 2.8.2.2)
- 3-phosphoadenylylsulfate + Aryl-Alcohol <=> Adenosine 3-5-bisphosphate + Aryl-sulfates (rxn19194, EC 2.8.2.1)
- 3-phosphoadenylylsulfate + All-Amines <=> Adenosine 3-5-bisphosphate + Sulfamates (rxn19197, EC 2.8.2.3)
- 3-phosphoadenylylsulfate + Chondroitin-N-acetyl-galactosamines <=> Adenosine 3-5-bisphosphate + H+ + CHONDROITIN-4-SULFATE (rxn19304, EC 2.8.2.5)
- 3-phosphoadenylylsulfate + Chondroitin-N-acetyl-galactosamines <=> Adenosine 3-5-bisphosphate + H+ + Chondroitin-GalNAc-6S (rxn19306, EC 2.8.2.17)
- 3-phosphoadenylylsulfate + A-GALACTOSYLCERAMIDE <=> Adenosine 3-5-bisphosphate + H+ + Sulfatide (rxn19751, EC 2.8.2.11)
- 3-phosphoadenylylsulfate + HEPARIN-GLUCOSAMINE <=> Adenosine 3-5-bisphosphate + 2 H+ + Heparan-sulfate-D-GlcNS (rxn19888, EC 2.8.2.8)
- 3-phosphoadenylylsulfate + KERATAN <=> Adenosine 3-5-bisphosphate + KERATAN-6-SULFATE (rxn19960, EC 2.8.2.21)
- 3-phosphoadenylylsulfate + Protein-Tyrosines <=> Adenosine 3-5-bisphosphate + H+ + Protein-tyrosine-O-sulfates (rxn20624, EC 2.8.2.20)
- 3-phosphoadenylylsulfate + Quercetin 3,4',7-trissulfate => Adenosine 3-5-bisphosphate + H+ + quercetin 3, 7, 3', 4'-tetrasulfate (rxn20876)
- 3-phosphoadenylylsulfate + Quercetin 3,3',7-trissulfate => Adenosine 3-5-bisphosphate + H+ + quercetin 3, 7, 3', 4'-tetrasulfate (rxn20877)
- 3-phosphoadenylylsulfate + 3' methylquercetin 3-sulphate <=> Adenosine 3-5-bisphosphate + H+ + isorhamnetin 3, 4'-bisulphate (rxn20886)
- 3-phosphoadenylylsulfate + 12-Hydroxyjasmonates <=> Adenosine 3-5-bisphosphate + H+ + 12-Hydroxyjasmonate-Sulfates (rxn20924, EC 2.8.2.-)
- 3-phosphoadenylylsulfate + 11-Hydroxyjasmonates <=> Adenosine 3-5-bisphosphate + H+ + CPD-11256 (rxn20926, EC 2.8.2.-)
- 3-phosphoadenylylsulfate + 1H-indole-3-ethanol, 5-hydroxy- <=> Adenosine 3-5-bisphosphate + H+ + 5-hydroxytryptophol sulfate (rxn21118, EC 2.8.2.1)
- 3-phosphoadenylylsulfate + (22R,23R)-28-homobrassinolide <=> Adenosine 3-5-bisphosphate + 28-Homobrassinosteroid-Sulfates (rxn21167)
- 3-phosphoadenylylsulfate + (22R,23R)-28-homobrassinolide <=> Adenosine 3-5-bisphosphate + H+ + (22R,23R)-28-homobrassinolide-22-sulfate (rxn21168)
- 3-phosphoadenylylsulfate + (22R,23R)-28-homocastasterone <=> Adenosine 3-5-bisphosphate + 28-Homocastasterone-Sulfates (rxn21171, EC 2.8.2.M2)
- 3-phosphoadenylylsulfate + (22R,23R)-28-homocastasterone <=> Adenosine 3-5-bisphosphate + H+ + (22R,23R)-28-homocastasterone-22-O-sulfate (rxn21172)
- 3-phosphoadenylylsulfate + Brassinolide <=> Adenosine 3-5-bisphosphate + Brassinolide-Sulfates (rxn21173)
- 3-phosphoadenylylsulfate + Castasterone <=> Adenosine 3-5-bisphosphate + Castasterone-Sulfates (rxn21174)
- 3-phosphoadenylylsulfate + 24-epi-Brassinolide <=> Adenosine 3-5-bisphosphate + 24-Epibrassinolide-Sulfates (rxn21176)
- 3-phosphoadenylylsulfate + 24-epicathasterone <=> Adenosine 3-5-bisphosphate + 24-Epicathasterone-Sulfates (rxn21177)
- 3-phosphoadenylylsulfate + 24-epicathasterone <=> Adenosine 3-5-bisphosphate + H+ + 24-epicathasterone-22-O-sulfate (rxn21178)
- 3-phosphoadenylylsulfate + Dermatan-NacGal <=> Adenosine 3-5-bisphosphate + H+ + Dermatan-NAcGal-4-sulfates (rxn21939, EC 2.8.2.35)
- 3-phosphoadenylylsulfate + Heparan-sulfate-L-iduronate <=> Adenosine 3-5-bisphosphate + H+ + Heparan-sulfate-L-IdoA-2S (rxn21943, EC 2.8.2.-)
- 3-phosphoadenylylsulfate + Heparan-sulfate-D-glucuronate <=> Adenosine 3-5-bisphosphate + H+ + Heparan-sulfate-GlcA2S (rxn21945, EC 2.8.2.-)
- 3-phosphoadenylylsulfate + Chondroitin-D-glucuronates <=> Adenosine 3-5-bisphosphate + H+ + Chondroitin-sulfate-GlcA2S (rxn21947, EC 2.8.2.-)
- 3-phosphoadenylylsulfate + DERMATAN-L-IDURONATE <=> Adenosine 3-5-bisphosphate + H+ + Dermatan-sulfate-L-IdoA2S (rxn21948, EC 2.8.2.-)
- 3-phosphoadenylylsulfate + Heparan-sulfate-D-GlcNS <=> Adenosine 3-5-bisphosphate + H+ + Heparan-GlcN-6-N-bisulfate (rxn21949, EC 2.8.2.-)
- 3-phosphoadenylylsulfate + Heparan-GlcN-6-N-bisulfate <=> Adenosine 3-5-bisphosphate + Heparan-Glc-N-3-6-trisulfate (rxn21951, EC 2.8.2.-)
- NADPH + 3-phosphoadenylylsulfate => NADP + Adenosine 3-5-bisphosphate + Sulfite (rxn24224, EC 1.8.1.-)
- 3-phosphoadenylylsulfate + Dermatan-NAcGal-4-sulfates <=> Adenosine 3-5-bisphosphate + H+ + Dermatan-NAcGal-46-disulfates (rxn24528, EC 2.8.2.33)
- 3-phosphoadenylylsulfate + CHONDROITIN-4-SULFATE <=> Adenosine 3-5-bisphosphate + H+ + CHONDROITIN-46-DISULFATE (rxn24530, EC 2.8.2.33)
- 3-phosphoadenylylsulfate + 5-methylthiopentyldesulfoglucosinolate <=> Adenosine 3-5-bisphosphate + H+ + Glucoberteroin (rxn27056, EC 2.8.2.-)
- 3-phosphoadenylylsulfate + 6-methylthiohexyldesulfoglucosinolate <=> Adenosine 3-5-bisphosphate + H+ + Glucolesquerellin (rxn27057, EC 2.8.2.-)
- 3-phosphoadenylylsulfate + 7-methylthioheptyldesulfoglucosinolate <=> Adenosine 3-5-bisphosphate + H+ + 7-Methylthioheptyl glucosinolate (rxn27058, EC 2.8.2.-, 2.8.2.38)
- 3-phosphoadenylylsulfate + 8-methylthiooctyldesulfoglucosinolate <=> Adenosine 3-5-bisphosphate + H+ + 8-Methylthiooctyl glucosinolate (rxn27059, EC 2.8.2.-)
- 3-phosphoadenylylsulfate + Thiols <=> Adenosine 3-5-bisphosphate + H+ + S-Alkyl thiosulfate (rxn27316, EC 2.8.2.16)
- 3-phosphoadenylylsulfate + L-Tyrosine <=> Adenosine 3-5-bisphosphate + Protein L-tyrosine sulfate (rxn35445)
- 3-phosphoadenylylsulfate + 2 H+ + Quercetin <=> Quercetin 3-sulfate + PAP (rxn38845, EC 2.8.2.25)
- 3-phosphoadenylylsulfate + Substituted amine <=> Adenosine 3-5-bisphosphate + 2 H+ + Sulfamate (rxn39365)
- 3-phosphoadenylylsulfate + Ga2-Cer <=> Adenosine 3-5-bisphosphate + (Gal)2(S)1(Cer)1 (rxn39610)
- 3-phosphoadenylylsulfate + Dermatan <=> Adenosine 3-5-bisphosphate + H+ + Dermatan 6'-sulfate (rxn39803)
- 3-phosphoadenylylsulfate + Primary-Amines <=> Adenosine 3-5-bisphosphate + 2 H+ + Sulfamates (rxn41179, EC 2.8.2.3)
- 3-phosphoadenylylsulfate + omega-hydroxy-MK-9 DH-2 <=> Adenosine 3-5-bisphosphate + H+ + S881 (rxn41467, EC 2.8.2.f)
- 3-phosphoadenylylsulfate + Phenols <=> Adenosine 3-5-bisphosphate + H+ + Aryl-sulfates (rxn42097)
- 3-phosphoadenylylsulfate + Z-12-hydroxyjasmonate <=> Adenosine 3-5-bisphosphate + H+ + cis-12-sulfojasmonate (rxn42498, EC 2.8.2.39)
- 3-phosphoadenylylsulfate + Castasterone <=> Adenosine 3-5-bisphosphate + H+ + castasterone 22-O-sulfate (rxn43268)
- 3-phosphoadenylylsulfate + TRHL <=> Adenosine 3-5-bisphosphate + H+ + 2-O-sulfo-alpha,alpha-trehalose (rxn43470, EC 2.8.2.37)
- 3-phosphoadenylylsulfate + A-GALACTOSYLCERAMIDE <=> Adenosine 3-5-bisphosphate + H+ + galactosylceramide-sulfate (rxn43650, EC 2.8.2.11)
- 3-phosphoadenylylsulfate + 1-Alkyl-2-acyl-3D-galactosyl-sn-glycerol <=> Adenosine 3-5-bisphosphate + H+ + Seminolipids (rxn43669)
- 3-phosphoadenylylsulfate + Cerebrosides <=> Adenosine 3-5-bisphosphate + H+ + Sulfatide (rxn43804)
- 3-phosphoadenylylsulfate + sLex-Antigen <=> Adenosine 3-5-bisphosphate + H+ (rxn45541)
- 3-phosphoadenylylsulfate + Brassinolide <=> Adenosine 3-5-bisphosphate + H+ + brassinolide 22-O-sulfate (rxn45601)
- 3-phosphoadenylylsulfate + p-Cresol <=> Adenosine 3-5-bisphosphate + H+ + 4-methylphenyl sulfate (rxn45610)
- 3-phosphoadenylylsulfate + Aliphatic-desulfoglucosinolates <=> Adenosine 3-5-bisphosphate + H+ + Glucosinolates (rxn46212)
- 3-phosphoadenylylsulfate + Indoxyl <=> Adenosine 3-5-bisphosphate + H+ + indol-3-yl sulfate (rxn48046)
- 3-phosphoadenylylsulfate + chondroitin beta-D-glucuronate <=> Adenosine 3-5-bisphosphate + 2 H+ + Chondroitin 6-sulfate (rxn48663)
- 3-phosphoadenylylsulfate + alpha-D-Glucosyl-1,6-alpha-D-glucosyl-1,6-alpha-D-glucosyl-1,3-1-O- alkyl-2-O-acylglycerol <=> Adenosine 3-5-bisphosphate + H+ + 6-sulfo-alpha-D-glucosyl-(1->6)-alpha-D-glucosyl-(1->6)-alpha-D-glucosyl-(1->3)-1-alkyl-2-acylglycerol (rxn48821)
- 3-phosphoadenylylsulfate + Thiol <=> Adenosine 3-5-bisphosphate + H+ + S-alkyl thiosulfate (rxn48919)
- 3-phosphoadenylylsulfate + alpha-D-glucosaminyl-[heparan sulfate](n) <=> Adenosine 3-5-bisphosphate + H+ + 3-sulfo-alpha-D-glucosaminyl-[heparan sulfate](n) (rxn48989)
- 3-phosphoadenylylsulfate + chondroitin beta-D-glucuronate <=> Adenosine 3-5-bisphosphate + H+ + Chondroitin 4-sulfate (rxn49032)
- 3-phosphoadenylylsulfate + L-tyrosyl-[protein] <=> Adenosine 3-5-bisphosphate + H+ + O-sulfo-L-tyrosine-[protein] (rxn49096)
- 3-phosphoadenylylsulfate + Cerebroside <=> Adenosine 3-5-bisphosphate + H+ + galactosylceramide-sulfate (rxn49361)
- 3-phosphoadenylylsulfate + alpha-D-glucosaminyl-[heparan sulfate](n) <=> Adenosine 3-5-bisphosphate + 2 H+ + N-sulfo-alpha-D-glucosaminyl-[heparan sulfate](n) (rxn49445)
- 3-phosphoadenylylsulfate + Aralkylamine <=> Adenosine 3-5-bisphosphate + 2 H+ + Sulfamate (rxn49597)
- 3-phosphoadenylylsulfate + LacCer <=> Adenosine 3-5-bisphosphate + H+ + beta-D-3-sulfogalactosyl-(1->4)-beta-D-glucosyl-(1<->1')-N-acylsphing-4-enine (rxn51434)
- 3-phosphoadenylylsulfate + a 1,2-diacyl-3-O-(beta-D-galactosyl)-sn-glycerol <=> Adenosine 3-5-bisphosphate + H+ + 1,2-diacyl-3-(3-O-sulfo-beta-D-galactosyl)-sn-glycerol (rxn51436)
- 3-phosphoadenylylsulfate + beta-D-Gal-(1<->1')-Cer <=> Adenosine 3-5-bisphosphate + H+ + 1-(3-O-sulfo-beta-D-galactosyl)-ceramide (rxn51701)
- 3-phosphoadenylylsulfate + Dermatan <=> Adenosine 3-5-bisphosphate + H+ + dermatan 4'-sulfate (rxn52544)
- 3-phosphoadenylylsulfate + Lithocholate <=> Adenosine 3-5-bisphosphate + H+ + lithocholate sulfate (rxn53067)
- 3-phosphoadenylylsulfate + Ethinylestradiol <=> Adenosine 3-5-bisphosphate + H+ + 17alpha-ethynylestradiol 3-sulfate (rxn53103)
- 3-phosphoadenylylsulfate + Cerebrosterol <=> Adenosine 3-5-bisphosphate + H+ + (24S)-hydroxycholesterol 24-sulfate (rxn53304)
- 3-phosphoadenylylsulfate + Cerebrosterol <=> Adenosine 3-5-bisphosphate + H+ + (24S)-hydroxycholesterol 3-sulfate (rxn53305)
- 3-phosphoadenylylsulfate + (24S)-hydroxycholesterol 24-sulfate <=> Adenosine 3-5-bisphosphate + H+ + (24S)-hydroxycholesterol 3,24-disulfate (rxn53306)
- 3-phosphoadenylylsulfate + an aliphatic (Z)-desulfo-glucosinolate <=> Adenosine 3-5-bisphosphate + H+ + a (Z)-omega-(methylsulfanyl)-N-sulfo-alkylhydroximate S-glucoside (rxn53355)
- 3-phosphoadenylylsulfate + Chondroitin 4-sulfate <=> Adenosine 3-5-bisphosphate + H+ + chondroitin 4',6'-bissulfate (rxn53679)
- 3-phosphoadenylylsulfate + dermatan 4'-sulfate <=> Adenosine 3-5-bisphosphate + H+ + dermatan 4',6'-bissulfate (rxn53680)
- 3-phosphoadenylylsulfate + alpha-D-glucosaminyl-[heparan sulfate](n) <=> Adenosine 3-5-bisphosphate + H+ + 6-sulfo-alpha-D-glucosaminyl-[heparan sulfate](n) (rxn54129)
- 3-phosphoadenylylsulfate + Photinus luciferin <=> Adenosine 3-5-bisphosphate + H+ + firefly D-sulfoluciferin (rxn54641)
- 3-phosphoadenylylsulfate + (4R)-2-(6-hydroxy-1,3-benzothiazol-2-yl)-4,5-dihydro-1,3-thiazole-4-carboxylate <=> Adenosine 3-5-bisphosphate + H+ + firefly L-sulfoluciferin (rxn54642)
- 3-phosphoadenylylsulfate + Androsterone <=> Adenosine 3-5-bisphosphate + H+ + 3alpha-sulfooxy-5alpha-androstan-17-one (rxn54905)
- 3-phosphoadenylylsulfate + PNP <=> Adenosine 3-5-bisphosphate + H+ + p-nitrophenyl sulfate (rxn56110)
- 3-phosphoadenylylsulfate + 2-Naphthol <=> Adenosine 3-5-bisphosphate + H+ + 2-naphthyl sulfate (rxn56115)
- 3-phosphoadenylylsulfate + 4-isopropylphenol <=> Adenosine 3-5-bisphosphate + H+ + 4-isopropylphenyl sulfate (rxn56116)
- 3-phosphoadenylylsulfate + Cholate <=> Adenosine 3-5-bisphosphate + H+ + cholate 7-sulfate (rxn56343)
- 3-phosphoadenylylsulfate + Chenodiol <=> Adenosine 3-5-bisphosphate + H+ + chenodeoxycholate 7-sulfate (rxn56346)
- 3-phosphoadenylylsulfate + alpha-Muricholate <=> Adenosine 3-5-bisphosphate + H+ + alpha-muricholate 7-sulfate (rxn56348)
- 3-phosphoadenylylsulfate + 3-O-{N-acetyl-beta-D-glucosaminyl-(1->3)-beta-D-galactosyl-(1->3)-N-acetyl-alpha-D-galactosaminyl}-L-threonyl-[protein] <=> Adenosine 3-5-bisphosphate + H+ + 3-O-{6-O-sulfo-N-acetyl-beta-D-glucosaminyl-(1->3)-beta-D-galactosyl-(1->3)-N-acetyl-alpha-D-galactosaminyl}-L-threonyl-[protein] (rxn56413)
- 3-phosphoadenylylsulfate + 3-O-{N-acetyl-beta-D-glucosaminyl-(1->3)-beta-D-galactosyl-(1->3)-N-acetyl-alpha-D-galactosaminyl}-L-seryl-[protein] <=> Adenosine 3-5-bisphosphate + H+ + 3-O-{6-O-sulfo-N-acetyl-beta-D-glucosaminyl-(1->3)-beta-D-galactosyl-(1->3)-N-acetyl-alpha-D-galactosaminyl}-L-seryl-[protein] (rxn56414)
- 3-phosphoadenylylsulfate + 3-O-{beta-D-galactosyl-(1->3)-[N-acetyl-beta-D-glucosaminyl-(1->6)]-N-acetyl-alpha-D-galactosaminyl}-L-threonyl-[protein] <=> Adenosine 3-5-bisphosphate + H+ + 3-O-{beta-D-galactosyl-(1->3)-[6-O-sulfo-N-acetyl-beta-D-glucosaminyl-(1->6)]-N-acetyl-alpha-D-galactosaminyl}-L-threonyl-[protein] (rxn56415)
- 3-phosphoadenylylsulfate + 3-O-{beta-D-galactosyl-(1->3)-[N-acetyl-beta-D-glucosaminyl-(1->6)]-N-acetyl-alpha-D-galactosaminyl}-L-seryl-[protein] <=> Adenosine 3-5-bisphosphate + H+ + 3-O-{beta-D-galactosyl-(1->3)-[6-O-sulfo-N-acetyl-beta-D-glucosaminyl-(1->6)]-N-acetyl-alpha-D-galactosaminyl}-L-seryl-[protein] (rxn56416)
- 3-phosphoadenylylsulfate + 3-O-{beta-D-GlcA-(1->[3)-alpha-D-Xyl-(1->3)-beta-D-GlcA-(1->](n)-4)-beta-D-Xyl-(1->4)-Rib-ol-P-Rib-ol-P-3-beta-D-GalNAc-(1->3)-beta-D-GlcNAc-(1->4)-O-6-P-alpha-D-Man}-L-Thr-[protein] <=> Adenosine 3-5-bisphosphate + H+ + 3-O-{O-3-S-beta-D-GlcA-(1->[3)-alpha-D-Xyl-(1->3)-beta-D-GlcA-(1->](n)-4)-beta-D-Xyl-(1->4)-Rib-ol-P-Rib-ol-P-3-beta-D-GalNAc-(1->3)-beta-D-GlcNAc-(1->4)-O-6-P-alpha-D-Man}-L-Thr-[protein] (rxn56507)
- 3-phosphoadenylylsulfate + Estradiol 3-glucuronide 17beta-sulfate <=> Adenosine 3-5-bisphosphate + H+ + 17beta-estradiol 3-O-(3-sulfo-beta-D-glucuronate) 17-sulfate (rxn56570)
- 3-phosphoadenylylsulfate + 16alpha,17beta-Estriol 3-(beta-D-glucuronide) <=> Adenosine 3-5-bisphosphate + H+ + 16alpha,17beta-estriol 3-O-(3-sulfo-beta-D-glucuronate) (rxn56572)
- 3-phosphoadenylylsulfate + Estrone glucuronide <=> Adenosine 3-5-bisphosphate + H+ + estrone 3-O-(3-sulfo-beta-D-glucuronate) (rxn56574)
- 3-phosphoadenylylsulfate + 3alpha,20alpha-dihydroxy-5beta-pregnane 3-O-(beta-D-glucuronate) <=> Adenosine 3-5-bisphosphate + H+ + 3alpha,20alpha-dihydroxy-5beta-pregnane 3-O-(3-sulfo-beta-D-glucuronate) (rxn56575)
- 3-phosphoadenylylsulfate + Testosterone glucuronide <=> Adenosine 3-5-bisphosphate + H+ + testosterone 17-O-(3-sulfo-beta-D-glucuronate) (rxn56576)
- 3-phosphoadenylylsulfate + 3beta-androst-5-en-17-one 3-O-(beta-D-glucuronate) <=> Adenosine 3-5-bisphosphate + H+ + 3beta-androst-5-en-17-one 3-O-(3-sulfo-beta-D-glucuronate) (rxn56577)
- 3-phosphoadenylylsulfate + 3alpha,17alpha-dihydroxy-5beta-androstane-11-one-17beta-carboxylate 3-O-(beta-D-glucuronate) <=> Adenosine 3-5-bisphosphate + H+ + 3alpha,17alpha-dihydroxy-5beta-androstane-11-one-17beta-carboxylate 3-O-(3-sulfo-beta-D-glucuronate) (rxn56578)
- 3-phosphoadenylylsulfate + Estradiol-17beta 3-glucuronide <=> Adenosine 3-5-bisphosphate + H+ + 17beta-estradiol 3-O-(3-sulfo-beta-D-glucuronate) (rxn56579)
- 3-phosphoadenylylsulfate + Etiocholan-3alpha-ol-17-one 3-glucuronide <=> Adenosine 3-5-bisphosphate + H+ + 3alpha-hydroxyetiocholan-17-one 3-O-(3-sulfo-beta-D-glucuronate) (rxn56581)
- 3-phosphoadenylylsulfate + p-Ethylphenol <=> Adenosine 3-5-bisphosphate + H+ + 4-ethylphenyl sulfate (rxn56957)
- 3-phosphoadenylylsulfate + Dermatan-sulfate-L-IdoA2S <=> Adenosine 3-5-bisphosphate + H+ + Dermatan-Sulfate (rxn57253)
- 3-phosphoadenylylsulfate + curacin intermediate-[CurM pks] <=> Adenosine 3-5-bisphosphate + H+ + sulfated curacin intermediate-[CurM pks] (rxn57756)
- 3-phosphoadenylylsulfate + chondroitin-[core protein] <=> Adenosine 3-5-bisphosphate + H+ + Chondroitin-sulfate-GlcA2S (rxn57793)
- 3-phosphoadenylylsulfate + 24-epicathasterone <=> Adenosine 3-5-bisphosphate + H+ + 24-epicathasterone-3-O-sulfate (rxn58038)
- 3-phosphoadenylylsulfate + Dermatan-Sulfate <=> Adenosine 3-5-bisphosphate + H+ + Dermatan-NAcGal-46-disulfates (rxn58597)
- 3-phosphoadenylylsulfate + chondroitin-[core protein] <=> Adenosine 3-5-bisphosphate + H+ + Chondroitin-GalNAc-6S (rxn58641)
- 3-phosphoadenylylsulfate + Testosterone <=> Adenosine 3-5-bisphosphate + H+ + testosterone sulfate (rxn59036)
- 3-phosphoadenylylsulfate + DHA <=> Adenosine 3-5-bisphosphate + H+ + 3-beta-hydroxyandrost-5-en-17-one 3-sulfate (rxn59480)
- 3-phosphoadenylylsulfate + Heparan-sulfate-L-IdoA-2S <=> Adenosine 3-5-bisphosphate + H+ + HEPARIN-GLUCOSAMINE-3-O-SULFATE (rxn59562)
- 3-phosphoadenylylsulfate + a D-glutamyl-gamma-D-alanyl-L-2,3-diaminopropanoyl-[SulM L-2,3-diaminopropanoate-carrier protein domain] <=> Adenosine 3-5-bisphosphate + 2 H+ + a D-glutamyl-gamma-D-alanyl-N-sulfo-L-2,3-diaminopropanoyl-[SulM L-2,3-diaminopropanoate-carrier protein domain] (rxn59991)
- 3-phosphoadenylylsulfate + Dermatan-NAcGal-4-sulfates <=> Adenosine 3-5-bisphosphate + H+ + Dermatan-Sulfate (rxn60204)
- 3-phosphoadenylylsulfate + DERMATAN-L-IDURONATE <=> Adenosine 3-5-bisphosphate + H+ + Dermatan-NAcGal-4-sulfates (rxn60580)
- 3-phosphoadenylylsulfate + chondroitin-[core protein] <=> Adenosine 3-5-bisphosphate + H+ + CHONDROITIN-4-SULFATE (rxn60708)